Network: KEAP1-NRF2 signaling pathway
KEGG network element N00243, Homo sapiens
Type: Reference

Definition:
(O2-,HO2,H2O2,OH,ACRL,4HNE,NO) -| KEAP1 -| NRF2 => (HMOX1,NQO1,GST,TXNRD1)

Steps:
1. (O2-,HO2,H2O2,OH,ACRL,4HNE,NO) (Superoxide, Hydroperoxyl radical, Hydrogen peroxide, Hydroxyl radical, Acrolein, 4-Hydroxynonenal, Nitric oxide) inhibits KEAP1.
2. KEAP1 inhibits NRF2 (NFE2L2).
3. NRF2 induces expression of (HMOX1,NQO1,GST,TXNRD1) (HMOX1, NQO1, GSTO2, GSTA5, GSTA1, GSTA2, GSTA3, GSTA4, GSTM1, GSTM2, GSTM3, GSTM4, GSTM5, GSTP1, GSTT1, GSTT2, MGST1, MGST2, MGST3, GSTT2B, GSTO1, TXNRD1).

Metabolites:
  O2.- (C00704)
  Hydroperoxyl radical (C21641)
  Hydrogen peroxide (C00027)
  Hydroxyl radical (C16844)
  Acrolein (C01471)
  4-Hydroxynonenal (C21642)
  Nitric oxide (C00533)

Genes:
  KEAP1; kelch like ECH associated protein 1 (GeneID 9817)
  NFE2L2; nuclear factor, erythroid 2 like 2 (GeneID 4780)
  HMOX1; heme oxygenase 1 (GeneID 3162)
  NQO1; NAD(P)H quinone dehydrogenase 1 (GeneID 1728)
  GSTO2; glutathione S-transferase omega 2 (GeneID 119391)
  GSTA5; glutathione S-transferase alpha 5 (GeneID 221357)
  GSTA1; glutathione S-transferase alpha 1 (GeneID 2938)
  GSTA2; glutathione S-transferase alpha 2 (GeneID 2939)
  GSTA3; glutathione S-transferase alpha 3 (GeneID 2940)
  GSTA4; glutathione S-transferase alpha 4 (GeneID 2941)
  GSTM1; glutathione S-transferase mu 1 (GeneID 2944)
  GSTM2; glutathione S-transferase mu 2 (GeneID 2946)
  GSTM3; glutathione S-transferase mu 3 (GeneID 2947)
  GSTM4; glutathione S-transferase mu 4 (GeneID 2948)
  GSTM5; glutathione S-transferase mu 5 (GeneID 2949)
  GSTP1; glutathione S-transferase pi 1 (GeneID 2950)
  GSTT1; glutathione S-transferase theta 1 (GeneID 2952)
  GSTT2; glutathione S-transferase theta 2 (gene/pseudogene) (GeneID 2953)
  MGST1; microsomal glutathione S-transferase 1 (GeneID 4257)
  MGST2; microsomal glutathione S-transferase 2 (GeneID 4258)
  MGST3; microsomal glutathione S-transferase 3 (GeneID 4259)
  GSTT2B; glutathione S-transferase theta 2B (gene/pseudogene) (GeneID 653689)
  GSTO1; glutathione S-transferase omega 1 (GeneID 9446)
  TXNRD1; thioredoxin reductase 1 (GeneID 7296)

Network maps:
  Hepatocellular carcinoma (nt06263)
  KEAP1-NRF2 signaling (cancer) (nt06226)
  Parkinson disease (nt06463)

References:
  Taguchi K et al. Molecular mechanisms of the Keap1-Nrf2 pathway in stress response and cancer evolution. Genes Cells 16:123-40 (2011) doi:10.1111/j.1365-2443.2010.01473.x
  McMahon M et al. Keap1 perceives stress via three sensors for the endogenous signaling molecules nitric oxide, zinc, and alkenals. Proc Natl Acad Sci U S A 107:18838-43 (2010) doi:10.1073/pnas.1007387107
  Ganan-Gomez I et al. Oncogenic functions of the transcription factor Nrf2. Free Radic Biol Med 65:750-64 (2013) doi:10.1016/j.freeradbiomed.2013.06.041
  Kansanen E et al. The Keap1-Nrf2 pathway: Mechanisms of activation and dysregulation in cancer. Redox Biol 1:45-9 (2013) doi:10.1016/j.redox.2012.10.001
  Kim HJ and Vaziri ND. Contribution of impaired Nrf2-Keap1 pathway to oxidative stress and inflammation in chronic renal failure. Am J Physiol Renal Physiol 298:F662-71 (2010) doi:10.1152/ajprenal.00421.2009
  Praslicka BJ et al. The complex role of NRF2 in cancer: a genomic view Curr Opin Toxicol 1:37-45 (2016) doi:10.1016/j.cotox.2016.09.003
